MRPL39 (SGD:S000004468)
GO-CAM causal activity model. Organism: Saccharomyces cerevisiae S288C.

Annotated activities:
- MRPL39 acts in mitochondrial translation [curator inference: PMID 2060626]
- MRPL39 has structural constituent of ribosome [direct assay: PMID 2060626]
Other statements:
- MRPL39 (located in mitochondrion) [high throughput direct assay: PMID 24769239]
- MRPL39 (part of mitochondrial large ribosomal subunit) [direct assay: PMID 2060626]